BCCP-monomers (cpd22422) in ModelSEED biochemistry

formula C6H14N2OR2, charge 2; SMILES *[NH2+][C@@H](CCCC[NH3+])C(*)=O

Synonyms: 3-methylcrotonoyl-CoA-carboxylase-lysine; BCCP-L-lysine; Calmodulin-N6-methyl-L-lysine-22; Cullin-L-Lysine; DNA-Ligase-L-lysine; Deoxyhypusine-Synthase-Lysine; EF-P-L-lysine; Fructose-BisPO4-Aldolase-Lysine

MetaCyc 3-methylcrotonoyl-CoA-carboxylase-lysine, Alpha-Tubulin-L-Lysine, BCCP-L-lysine; ChEBI 29969

Formed in:
- H2O + Tubulin-acetyl-L-lysine <=> Acetate + BCCP-monomers (rxn41256, EC 3.5.1.98)
- EIF5A-LYSINE + N-4-aminobutylidene-enzyme-lysine <=> BCCP-monomers + N-4-aminobutylidene-eIF5A-lysine (rxn41461)
- 3 H+ + 5-Phospho-terminated-DNAs + DNA-Ligase-L-lysine-adenylate <=> BCCP-monomers + A-5-prime-PP-5-prime-DNA (rxn41528)
- 2 H+ + 5-Phospho-terminated-DNAs + DNA-Ligase-L-lysine-guanylate <=> BCCP-monomers + G-5-prime-PP-5-prime-DNA (rxn43393)
- H2O + NAD + Tubulin-acetyl-L-lysine <=> Nicotinamide + BCCP-monomers + O-Acetyl-ADP-ribose (rxn43637)
- H2O + Lipoyl-Protein-N6-lipoyllysine <=> (R)-Lipoic acid + BCCP-monomers (rxn44280)
- 3 H+ + p-his-tRNAS + RNA-Ligase-L-lysine-adenylate <=> App-his-tRNAs + BCCP-monomers (rxn44309)
- 3 H+ + 3-Prime-Phosphate-Terminated-DNAs + DNA-Ligase-L-lysine-adenylate <=> BCCP-monomers + DNA-with-3-prime-pp-5-prime-A-cap (rxn44735)
- 3 H+ + 3-Prime-Phosphate-Terminated-RNAs + RNA-Ligase-L-lysine-adenylate <=> BCCP-monomers + RNA-with-3-prime-pp-5-prime-A-cap (rxn45917)
- O2 + 2-Oxoglutarate + CPD-8581 <=> CO2 + Succinate + Formaldehyde + BCCP-monomers (rxn57014)
- H2O + Acceptor + CPD-8581 <=> Formaldehyde + BCCP-monomers + Donor-H2 (rxn57557)
- NAD + H+ + Lipoyl-Protein-N6-lipoyllysine <=> BCCP-monomers + O-lipoyl-ADP-ribose nicotinamide (rxn57868)
- 2 O2 + 2 2-Oxoglutarate + Protein N6,N6-dimethyl-L-lysine <=> 2 CO2 + 2 Succinate + 2 Formaldehyde + BCCP-monomers (rxn58649)
- 3 O2 + 3 2-Oxoglutarate + Rubisco-trimethylated-lysine <=> 3 CO2 + 3 Succinate + 3 Formaldehyde + BCCP-monomers (rxn58796)
- 2 H2O + Protein N6,N6-dimethyl-L-lysine + 2 Acceptor <=> 2 Formaldehyde + BCCP-monomers + 2 Donor-H2 (rxn58823)
- 4 H2O + 2 Fe+3 + Protein-Histidines + N(6)-(pyridoxal phosphate)-L-lysine residue <=> 3 H+ + 3-Oxopropanoate + 4-Amino-5-phosphomethyl-2-methylpyrimidine + 2 Fe+2 + BCCP-monomers + (2S)-2-amino-5-hydroxy-4-oxopentanoate residue (rxn60435)
Consumed in:
- ATP + BIOT + BCCP-monomers <=> PPi + AMP + BCCP-biotin-monomers (rxn19236, EC 6.3.4.15)
- BCCP-monomers + Octanoylated-Gcv-H <=> Gcv-H + Octanoylated-domains (rxn40803, EC 2.3.1.204)
- ATP + BCCP-monomers + (R)-beta-lysine <=> PPi + AMP + H+ + EF-P-lysyl-lysine (rxn41031)
- ATP + (R)-Lipoic acid + BCCP-monomers <=> PPi + AMP + H+ + Lipoyl-Protein-N6-lipoyllysine (rxn41348, EC 6.3.1.20)
- 3 S-Adenosyl-L-methionine + BCCP-monomers <=> 3 S-Adenosyl-homocysteine + 3 H+ + Rubisco-trimethylated-lysine (rxn41402, EC 2.1.1.127, 2.1.1.259)
- Lipoyl-AMP + BCCP-monomers <=> AMP + 2 H+ + Lipoyl-Protein-N6-lipoyllysine (rxn41745)
- Acetyl-CoA + BCCP-monomers <=> CoA + H+ + Tubulin-acetyl-L-lysine (rxn41832, EC 2.3.1.48)
- NAD + BCCP-monomers <=> 2 H+ + Nicotinamide ribonucleotide + DNA-Ligase-L-lysine-adenylate (rxn41894)
- BCCP-monomers + PROTEIN-LIPOYLLYSINE <=> Gcv-H + Lipoyl-Protein-N6-lipoyllysine (rxn41928, EC 2.3.1.200)
- ATP + BIOT + BCCP-monomers <=> PPi + AMP + H+ + Biotinylated-MadF-Proteins (rxn42138, EC 6.3.4.11)
- Dehydrospermidine + BCCP-monomers <=> 1,3-Propanediamine + N-4-aminobutylidene-enzyme-lysine (rxn42141)
- S-Adenosyl-L-methionine + BCCP-monomers <=> S-Adenosyl-homocysteine + H+ + Histone N6-methyl-L-lysine (rxn42504, EC 2.1.1.43)
- BCCP-monomers + S-ubiquitinyl-UCP-E2-L-cysteine <=> H+ + L-Cysteine-Desulfurases + PROTEIN-N-UBIQUITYL-LYSINE (rxn43019, EC 2.3.2.n)
- NADPH + O2 + H+ + BCCP-monomers <=> H2O + NADP + EF-P-lysyl-hydroxylysine (rxn43085)
- Myristoyl-CoA + BCCP-monomers <=> CoA + H+ + N-myristoyl-lysine-in-protein (rxn43365, EC 2.3.1.M50)
- Octanoyl-ACP + BCCP-monomers <=> H+ + ACP + Octanoylated-domains (rxn43400, EC 2.3.1.181)
- ATP + octanoate + BCCP-monomers <=> PPi + AMP + H+ + Octanoylated-domains (rxn44377)
- ATP + BCCP-monomers <=> PPi + H+ + DNA-Ligase-L-lysine-adenylate (rxn44455)
- ATP + BCCP-monomers <=> PPi + H+ + RNA-Ligase-L-lysine-adenylate (rxn44997)
- GTP + BCCP-monomers <=> PPi + H+ + DNA-Ligase-L-lysine-guanylate (rxn45236)
- Palmitoyl-CoA + BCCP-monomers <=> CoA + H+ + N-palmitoylglycoproteins (rxn45585)
- BCCP-monomers + S-NEDD8-yl-NEDD8-E2-L-cysteine <=> H+ + L-Cysteine-Desulfurases + PROTEIN-N-UBIQUITYL-LYSINE (rxn46509, EC 2.3.2.32)
- ADP + BCCP-monomers <=> Phosphate + H+ + DNA-Ligase-L-lysine-adenylate (rxn46867)
- BCCP-monomers + bio-5'-AMP <=> AMP + 2 H+ + Biotinylated-MadF-Proteins (rxn58114)
- ATP + BCCP-monomers + (R)-beta-lysine <=> PPi + AMP + H+ + a [elongation-Factor-P]-N6-(beta-lysyl)-L-lysine (rxn58222)
- S-Adenosyl-L-methionine + BCCP-monomers <=> S-Adenosyl-homocysteine + H+ + CPD-8581 (rxn58380)
- 2 S-Adenosyl-L-methionine + BCCP-monomers <=> 2 S-Adenosyl-homocysteine + 2 H+ + Protein N6,N6-dimethyl-L-lysine (rxn58382)
- Pyridoxal phosphate + BCCP-monomers <=> H2O + H+ + N(6)-(pyridoxal phosphate)-L-lysine residue (rxn59083)